Phenylalanine biosynthesis in Lactiplantibacillus plantarum
Subsystem of Ankrah2021 - Genome scale metabolic model of Drosophila gut microbe Lactobacillus plantarum (BioModels MODEL2002040006), a genome-scale metabolic model of Lactiplantibacillus plantarum. It holds 3 reactions and 2 genes.

1. Chorismate mutase, EC 2.6.1.9
   chorismate -> Prephenate  (cytoplasm)
   Genes: LpDm1_0266

2. Prephenate dehydratase, EC 4.2.1.91, 1.3.1.12, 4.2.1.51
   H+ + Prephenate -> CO2 + H2O + Phenylpyruvate  (cytoplasm)

3. Phenylalanine transaminase, EC 2.6.1.57
   L-Glutamate + Phenylpyruvate <-> 2-Oxoglutarate + L-Phenylalanine  (cytoplasm)
   Genes: LpDm1_2282